An enzyme

Reaction
- phenylacetyl-CoA + NADPH + H+ + O2 = 2-(1,2-epoxy-1,2-dihydrophenyl)acetyl-CoA + NADP+ + H2O

Reactions in KEGG
- Phenylacetyl-CoA + Oxygen + NADPH + H+ <=> 2-(1,2-Epoxy-1,2-dihydrophenyl)acetyl-CoA + H2O + NADP+ (R09838)

Substrates
- phenylacetyl-CoA; NADPH; H+; O2

Products
- 2-(1,2-epoxy-1,2-dihydrophenyl)acetyl-CoA; NADP+; H2O

Pathways
- Phenylalanine metabolism (map00360)
- Metabolic pathways (map01100)
- Microbial metabolism in diverse environments (map01120)

This enzyme is phenylacetyl-CoA 1,2-epoxidase.
EC 1.14.13.149
Class: Oxidoreductases > Acting on paired donors, with incorporation or reduction of molecular oxygen > With NADH or NADPH as one donor, and incorporation of one atom of oxygen into the other donor
Systematic name: phenylacetyl-CoA:oxygen oxidoreductase (1,2-epoxidizing)
Also called: ring 1,2-phenylacetyl-CoA epoxidase; phenylacetyl-CoA monooxygenase; PaaAC; PaaABC(D)E

Comment
- Part of the aerobic pathway of phenylacetate catabolism in Escherichia coli and Pseudomonas putida.

Orthologs
- ring-1,2-phenylacetyl-CoA epoxidase subunit PaaC (paaC, K02611): E. coli paaC
- ring-1,2-phenylacetyl-CoA epoxidase subunit PaaA (paaA, K02609): E. coli paaA

History
- EC 1.14.13.149 created 2012

References
- Teufel R et al. Bacterial phenylalanine and phenylacetate catabolic pathway revealed. Proc Natl Acad Sci U S A 107:14390-5 (2010) PMID:20660314
- Grishin AM et al. Crystallization and preliminary X-ray analysis of PaaAC, the main component of the hydroxylase of the Escherichia coli phenylacetyl-coenzyme A oxygenase complex. Acta Crystallogr Sect F Struct Biol Cryst Commun 66:1045-9 (2010) PMID:20823522
- Grishin AM et al. Structural and functional studies of the Escherichia coli phenylacetyl-CoA monooxygenase complex. J Biol Chem 286:10735-43 (2011) PMID:21247899
